LAG1 (SGD:S000000995)
GO-CAM causal activity model. Organism: Saccharomyces cerevisiae S288C.

Annotated activities:
- LAG1 acts in ceramide biosynthetic process [mutant phenotype: PMID 11694577]
- LAG1 has sphingosine N-acyltransferase activity [mutant phenotype: PMID 11694577]
Other statements:
- LAG1 (located in endoplasmic reticulum) [high throughput direct assay: PMID 11914276]
- LAG1 (part of acyl-CoA ceramide synthase complex) [direct assay: PMID 15692566]